Regulon: dctR regulon
Species: Bacillus subtilis 168
Database: CoryneRegNet 7
Regulator gene: BSU_04460, two-component response regulator

Targets (1):
Operon starting at BSU_04450
  - dctP (BSU_04470), C4-dicarboxylate transport protein: experimental (DBTBS), PMID 10708364
